Pathway figure: No quiet surrender: molecular guardians in multiple sclerosis brain
Paper: No quiet surrender: molecular guardians in multiple sclerosis brain. Lawrence Steinman. J Clin Invest. 2015 Apr 1;125(4):1371-1378. PMC4396493, F2
Text mining of the figure suggests these Homo sapiens genes: KEAP1, CUL3, MAF

Caption: Inflammation and oxidative stress are thought to promote tissue damage and MS, and recent data point to a protective role for antioxidant pathways, including the transcription factor NRF2, in MS. The drug dimethylfumarate, which targets the NRF2 pathway, is approved for treatment of RRMS and is under investigation in clinical trials for progressive forms of MS. Dimethylfumarate has pleiotropic mechanisms of action, but activation of NRF2 accounts for some of its antiinflammatory activity. (A) KEAP1, which is part of a cullin family E3 ubiquitin ligase complex, normally mediates ubiquitination and proteasomal degradation of NRF2. (B) When KEAP1 undergoes sulfhydration of cysteine 151 via binding of fumarate, it becomes unable to interact with NRF2, which accumulates in the nucleus and induces the expression of NRF2-dependent antioxidant and cytoprotective genes. Activation of NRF2 leads to increased production of a spectrum of antioxidants, including glutathione and cystathionine.
